SUCLG1 (succinate-CoA ligase, alpha subunit)
Signalling relations curated in SPIKE. Organism: Homo sapiens.

Interacts with: SUCLG2 [PMID 10873456]